Reaction catalysed:
- phosphonoacetate + H2O = acetate + phosphate + H(+)
Rhea reactions: phosphonoacetate + H2O = acetate + phosphate + H(+) (RHEA:16749)
Cofactors recorded on its proteins: Zn(2+) (3)

Swiss-Prot proteins (10 in 10 organisms):
- Escherichia coli (strain K12): yjdM (P0AFJ1)
- Escherichia coli O157:H7: yjdM (P0AFJ3)
- Escherichia coli O6:H1 (strain CFT073 / ATCC 700928 / UPEC): yjdM (P0AFJ2)
- Haemophilus influenzae (strain ATCC 51907 / DSM 11121 / KW20 / Rd): yjdM (P44479)
- Penicillium oxalicum: P86807
- Pseudomonas cedrina: phnA (Q50HR5)
- Pseudomonas fluorescens: phnA (Q51782)
- Pseudomonas putida (Arthrobacter siderocapsulatus): phnA (Q50HR6)
- Shigella flexneri: yjdM (P0AFJ4)
- Streptococcus mutans serotype c (strain ATCC 700610 / UA159): yjdM (Q02419)

This is EC 3.11.1.2, phosphonoacetate hydrolase.
Class: Hydrolases (EC 3.-.-.-) > Acting on carbon-phosphorus bonds (EC 3.11.-.-) > Acting on carbon-phosphorus bonds (EC 3.11.1.-)
